# C1y-C8x:O1a-*:C1y+C2x-C8y+C8x; C1y-C8y:*-*:C1y+C2y+C6a-C8x+C8y+C6a
KEGG reaction class RC01053 (atom-type changes at the reaction centre, the different atoms and the matched atoms)

## Substrate-product pairs
- 2-Succinylbenzoate / (1R,6R)-6-Hydroxy-2-succinylcyclohexa-2,4-diene-1-carboxylate

## Reactions
- 2-Succinylbenzoate + H2O <=> (1R,6R)-6-Hydroxy-2-succinylcyclohexa-2,4-diene-1-carboxylate (R04031)

## Pathways
- Ubiquinone and other terpenoid-quinone biosynthesis (rn00130)
- Metabolic pathways (rn01100)
- Biosynthesis of secondary metabolites (rn01110)
- Biosynthesis of cofactors (rn01240)

## Orthologs
- o-succinylbenzoate synthase [EC:4.2.1.113] (K02549)
- isochorismate synthase / 2-succinyl-5-enolpyruvyl-6-hydroxy-3-cyclohexene-1-carboxylate synthase / 2-succinyl-6-hydroxy-2,4-cyclohexadiene-1-carboxylate synthase / o-succinylbenzoate synthase [EC:5.4.4.2 2.2.1.9 4.2.99.20 4.2.1.113] (K14759)
